MNXR204379: reaction in the MetaNetX namespace

Reaction: PMF [side 1] + S-carboxy ibuprofen glucuronide [side 1] = PMF [side 2] + S-carboxy ibuprofen glucuronide [side 2]
Mass and charge balanced. Transport between compartments.

The same reaction in each source database:
- VMH CARIBUPGLU_St2: h [extracellular] + S-carboxy ibuprofen glucuronide [extracellular] => h [cytosol] + S-carboxy ibuprofen glucuronide [cytosol]
- VMH CARIBUPGLU_St2pp: h [periplasm] + S-carboxy ibuprofen glucuronide [periplasm] => h [cytosol] + S-carboxy ibuprofen glucuronide [cytosol]
